Target: GEMIN4
Organism: Homo sapiens
Identifier: P57678
Protein name: Gem-associated protein 4

Regulation collected from pathway and interaction resources:
MAP3K1 (Mitogen-activated protein kinase kinase kinase 1) acts on GEMIN4 [PhosphoPoint, SPIKE; PMID 14743216, 17145710]
MYC (Myc proto-oncogene protein) activates GEMIN4 [SPIKE; PMID 17093053, 17353931]
RIPK2 (Receptor-interacting serine/threonine-protein kinase 2) acts on GEMIN4 [PhosphoPoint, SPIKE; PMID 14743216, 17145710]
FUS (RNA-binding protein FUS) activates GEMIN4 [SIGNOR; PMID 23022481]
hsa-miR-342-3p targets the mRNA of GEMIN4 [miRTarBase; PMID 21172025]
Binding partners, no direction known: DDX20 [HINT, HPRD, HuRI, IntAct, SPIKE; PMID 10725331, 11714716, 23752268, 33961781, 32296183, 17145710]; GEMIN5 [HINT, HPRD, SPIKE; PMID 11714716, 26496610, 17145710]; LGALS1 [HPRD, InnateDB, Lit-BM-17; PMID 11522829]; NFKBIL1 [InnateDB, SPIKE; PMID 17353931, 17145710]; PIAS3 [HINT, HPRD, InnateDB; PMID 12869526]; SMN1 [HINT, SPIKE; PMID 11714716, 19928837, 23752268, 35271311, 17145710]; SNRPB [HINT, HPRD, IntAct, SPIKE; PMID 10725331, 17353931, 33961781, 35271311, 17145710]; SNRPN [HINT, SPIKE; PMID 17353931, 33961781, 17145710]; SPRY1 [HINT, HPRD, HuRI, InnateDB, IntAct; PMID 12869526, 21988832, 32296183]

Intercellular roles and location: intracellular